Pathway: polypeptide chain elongation
Organism: Streptococcus pneumoniae (strain JJA)

Class: Protein biosynthesis

Member: Elongation factor P, gene efp (SPJ_0419), UniProt C1CCJ8
  Location: Cytoplasm
  Function: Involved in peptide bond synthesis. Stimulates efficient translation and peptide-bond synthesis on native or reconstituted 70S ribosomes in vitro. Probably functions indirectly by altering the affinity of the ribosome for aminoacyl-tRNA, thus increasing their reactivity as acceptors for peptidyl transferase.
  Evidence for the pathway: by sequence model
